Mechanisms underlying the regulation of signaling pathways
Ubiquitination-Dependent Regulation of Signaling Receptors in Cancer. Wei-Chun HuangFu, et al. Genes Cancer. 2010 Jul;1(7):725-734. PMC2994580, F3

Mechanisms underlying the regulation of signaling pathways. Cellular responses to a specific ligand (e.g., ligand A) result in changes of the gene expression program. Some of the products of ligand A–inducible genes might be capable of inhibiting the signaling cascade via negative feedback (exemplified by cytokine-mediated induction of tyrosine phosphatases of JAK inhibitors and denoted by a blue solid arrow). However, a much more rapid regulation of signaling can occur due to the branching of signaling pathways. In this example, “stem” signaling induced by ligand A includes activation of receptor A1 followed by activation of a signaling element A2. Subsequent “forward” signaling involves activation of A3 and other elements that lead to transcription changes. Concurrently, eliminative signaling (involving A2-dependent activation of a factor X and effect of X on receptor downregulation denoted by a solid red arrow) results in rapid downregulation and degradation of A1, thereby restricting the duration and magnitude of cellular responses to ligand A. This pathway could be employed by an unrelated signaling pathway via “cross”-signaling initiated by ligand B, which can lower the sensitivity of the cell to ligand A via activation of factor X.

Text mining of the figure suggests these Homo sapiens genes: B3GNT2, ADRA1D, NEUROD1, TUBB4B, GPR162
